Reaction: H2O + 2-Aminobenzoyl-KLRSSKQ-N-(2,4-dinitrophenyl)ethylenediamine <-> SSKQ-N-(2,4-dinitrophenyl)ethylenediamine + 2-Aminobenzoyl-KLR (SABIO-RK)

Homo sapiens: Serine endopeptidases (EC 3.4.21), KLK6 (Q92876). Source: Substrate specificity of human kallikrein 6: salt and glycosaminoglycan activation effects (PMID 16321973).
  - 2-Aminobenzoyl-KLRSSKQ-N-(2,4-dinitrophenyl)ethylenediamine + H2O => SSKQ-N-(2,4-dinitrophenyl)ethylenediamine + 2-Aminobenzoyl-KLR; recombinant; pH 7.5, 37 °C; concentration(unknown compound) 7.5e-09 to 1.5e-08 M, Km(2-Aminobenzoyl-KLRSSKQ-N-(2,4-dinitrophenyl)ethylenediamine) 2.9e-06 M, kcat/Km(2-Aminobenzoyl-KLRSSKQ-N-(2,4-dinitrophenyl)ethylenediamine) 4.897e+06 M^-1 s^-1, concentration(2-Aminobenzoyl-KLRSSKQ-N-(2,4-dinitrophenyl)ethylenediamine) 1e-07 to 1e-05 M, kcat 14.2 s^-1
  - H2O + 2-Aminobenzoyl-KLRSSKQ-N-(2,4-dinitrophenyl)ethylenediamine => 2-Aminobenzoyl-KLR + SSKQ-N-(2,4-dinitrophenyl)ethylenediamine; recombinant; pH 9, 37 °C; Km(2-Aminobenzoyl-KLRSSKQ-N-(2,4-dinitrophenyl)ethylenediamine) 4e-06 M, concentration(2-Aminobenzoyl-KLRSSKQ-N-(2,4-dinitrophenyl)ethylenediamine) 1e-07 to 1e-05 M, kcat/Km(2-Aminobenzoyl-KLRSSKQ-N-(2,4-dinitrophenyl)ethylenediamine) 5.75e+05 M^-1 s^-1, kcat 2.3 s^-1, concentration(unknown compound) 7.5e-09 to 1.5e-08 M
  - 2-Aminobenzoyl-KLRSSKQ-N-(2,4-dinitrophenyl)ethylenediamine + H2O => 2-Aminobenzoyl-KLR + SSKQ-N-(2,4-dinitrophenyl)ethylenediamine; recombinant; pH 7.5, 37 °C; kcat 14.2 s^-1, kcat/Km(2-Aminobenzoyl-KLRSSKQ-N-(2,4-dinitrophenyl)ethylenediamine) 4.897e+06 M^-1 s^-1, Km(2-Aminobenzoyl-KLRSSKQ-N-(2,4-dinitrophenyl)ethylenediamine) 2.9e-06 M, concentration(2-Aminobenzoyl-KLRSSKQ-N-(2,4-dinitrophenyl)ethylenediamine) 1e-07 to 1e-05 M, concentration(unknown compound) 7.5e-09 to 1.5e-08 M
  - 2-Aminobenzoyl-KLRSSKQ-N-(2,4-dinitrophenyl)ethylenediamine + H2O => 2-Aminobenzoyl-KLR + SSKQ-N-(2,4-dinitrophenyl)ethylenediamine; recombinant; pH 9, 37 °C; concentration(2-Aminobenzoyl-KLRSSKQ-N-(2,4-dinitrophenyl)ethylenediamine) 1e-07 to 1e-05 M, kcat 2.3 s^-1, kcat/Km(2-Aminobenzoyl-KLRSSKQ-N-(2,4-dinitrophenyl)ethylenediamine) 5.75e+05 M^-1 s^-1, Km(2-Aminobenzoyl-KLRSSKQ-N-(2,4-dinitrophenyl)ethylenediamine) 4e-06 M, concentration(unknown compound) 7.5e-09 to 1.5e-08 M
  - H2O + 2-Aminobenzoyl-KLRSSKQ-N-(2,4-dinitrophenyl)ethylenediamine => 2-Aminobenzoyl-KLR + SSKQ-N-(2,4-dinitrophenyl)ethylenediamine; recombinant; pH 7.5, 37 °C; concentration(unknown compound) 7.5e-09 to 1.5e-08 M, kcat/Km(2-Aminobenzoyl-KLRSSKQ-N-(2,4-dinitrophenyl)ethylenediamine) 4.897e+06 M^-1 s^-1, concentration(2-Aminobenzoyl-KLRSSKQ-N-(2,4-dinitrophenyl)ethylenediamine) 1e-07 to 1e-05 M, Km(2-Aminobenzoyl-KLRSSKQ-N-(2,4-dinitrophenyl)ethylenediamine) 2.9e-06 M, kcat 14.2 s^-1
  - H2O + 2-Aminobenzoyl-KLRSSKQ-N-(2,4-dinitrophenyl)ethylenediamine => SSKQ-N-(2,4-dinitrophenyl)ethylenediamine + 2-Aminobenzoyl-KLR; recombinant; pH 9, 37 °C; Km(2-Aminobenzoyl-KLRSSKQ-N-(2,4-dinitrophenyl)ethylenediamine) 4e-06 M, concentration(unknown compound) 7.5e-09 to 1.5e-08 M, kcat 2.3 s^-1, kcat/Km(2-Aminobenzoyl-KLRSSKQ-N-(2,4-dinitrophenyl)ethylenediamine) 5.75e+05 M^-1 s^-1, concentration(2-Aminobenzoyl-KLRSSKQ-N-(2,4-dinitrophenyl)ethylenediamine) 1e-07 to 1e-05 M